Sh3glb1 (MGI:MGI:1859730)
GO-CAM causal activity model. Organism: Mus musculus.

Annotated activities:
- Sh3glb1 has fatty acid binding [PMID 12456676]
- Sh3glb1 has lysophosphatidic acid acyltransferase activity [PMID 12456676]
- Sh3glb1 acts causally upstream of or within positive regulation of protein localization to mitochondrion (input Bax) [PMID 16227588]
- Sh3glb1 acts causally upstream of or within 'de novo' post-translational protein folding (input Bax) [PMID 16227588]
- Sh3glb1 acts causally upstream of or within phosphatidic acid biosynthetic process [PMID 12456676]
- Sh3glb1 acts causally upstream of or within apoptotic process [PMID 11259440]
- Sh3glb1 acts causally upstream of or within phospholipid biosynthetic process [PMID 12456676]
- Sh3glb1 has protein binding; input Bax [PMID 16227588]
- Sh3glb1 has protein binding; input Amph [PMID 12456676]
- Sh3glb1 has protein binding; input Htt [PMID 12456676]
- Sh3glb1 has protein binding; input Dnm1 [PMID 12456676]
- Sh3glb1 has protein binding; input Becn1 [PMID 17891140]
- Sh3glb1 has protein binding; input Uvrag [PMID 17891140]
Other statements:
- Sh3glb1 (located in cytosol) [PMID 11259440]
- Sh3glb1 (located in endoplasmic reticulum) [PMID 12456676]
- Sh3glb1 (located in membrane) [PMID 12456676]
- Sh3glb1 (located in mitochondrial envelope) [PMID 11259440]
- Sh3glb1 (part of protein-containing complex) [PMID 17891140]